Pathway: 7-cyano-7-deazaguanine biosynthesis
Organism: Shouchella clausii (strain KSM-K16) (Alkalihalobacillus clausii)

Class: Purine metabolism

Member: 7-cyano-7-deazaguanine synthase, gene queC (ABC2129), UniProt Q5WG41, EC 6.3.4.20
  7-carboxy-7-carbaguanine + NH4(+) + 2 ATP => 7-cyano-7-carbaguanine + 2 AMP + 2 diphosphate + 2 H(+) [RHEA:27982]
  7-carboxy-7-carbaguanine + ATP + H(+) => 7-carboxyadenylyl-7-carbaguanine + diphosphate [RHEA:85175]
  7-carboxyadenylyl-7-carbaguanine + NH4(+) => 7-amido-7-carbaguanine + AMP + 2 H(+) [RHEA:85179]
  7-amido-7-carbaguanine + ATP => 7-iminomethyladenylyl-7-carbaguanine + diphosphate [RHEA:85183]
  7-iminomethyladenylyl-7-carbaguanine => 7-cyano-7-carbaguanine + AMP + H(+) [RHEA:85187]
  Cofactors: Zn(2+)
  Evidence for the pathway: by sequence model
